Organism: Arabidopsis thaliana
Source: ATRM (Arabidopsis Transcriptional Regulatory Map)

Activated targets (2):
- SHY2 (AT1G04240), AUX/IAA transcriptional regulator family protein: PMID 21119060
- AS1 (AT2G37630), myb-like HTH transcriptional regulator family protein: PMID 21119060

Regulon: TCP3 regulon
Regulator gene: AT1G53230, TEOSINTE BRANCHED 1, cycloidea and PCF transcription factor 3
